Peptidyl-diphthamide biosynthesis in Saccharolobus islandicus (strain Y.G.57.14 / Yellowstone #1) (Sulfolobus islandicus)

Class: Protein modification

Member: Diphthine synthase, gene dphB (YG5714_1258), UniProt C3NDY5, EC 2.1.1.98
  2-[(3S)-amino-3-carboxypropyl]-L-histidyl-[translation elongation factor 2] + 3 S-adenosyl-L-methionine = diphthine-[translation elongation factor 2] + 3 S-adenosyl-L-homocysteine + 3 H(+) [RHEA:36415]
  Evidence for the pathway: by sequence model
